Scheme for inferring viral-host associations based on codon usage patterns identifies the most affected signaling pathways during COVID-19
A scheme for inferring viral-host associations based on codon usage patterns identifies the most affected signaling pathways during COVID-19. Jayanta Kumar Das, et al. J Biomed Inform. 2021 Jun;118:103801-103801. PMC8102073, F8

Bipartite graph showing 19 drugs linked with 17 signaling pathways. Left and right panel are showing drug name and middle panel is showing signaling pathway name.
